Enzyme: norspermine synthase
EC 2.5.1.126
Class: Transferases > Transferring alkyl or aryl groups, other than methyl groups > Transferring alkyl or aryl groups, other than methyl groups (only sub-subclass identified to date)
Systematic name: S-adenosyl 3-(methylsulfanyl)propylamine:norspermidine 3-aminopropyltransferase
Also called: long-chain polyamine synthase (ambiguous)

[Reaction]
- S-adenosyl 3-(methylsulfanyl)propylamine + norspermidine = S-methyl-5'-thioadenosine + norspermine

[Reactions in KEGG]
- S-Adenosylmethioninamine + Norspermidine <=> 5'-Methylthioadenosine + Norspermine + H+ (R11088)

[Substrates]
- S-adenosyl 3-(methylsulfanyl)propylamine; norspermidine

[Products]
- S-methyl-5'-thioadenosine; norspermine

[Comment]
- The enzyme, characterized from the thermophilic archaeon Pyrobaculum aerophilum, can also synthesize norspermidine from propane-1,3-diamine and thermospermine from spermidine (with lower activity). The long-chain polyamines stabilize double-stranded DNA at high temperatures. In contrast to EC 2.5.1.127, caldopentamine synthase, this enzyme does not accept norspermine as a substrate.

[History]
- EC 2.5.1.126 created 2014

[References]
- Knott JM. Biosynthesis of long-chain polyamines by crenarchaeal polyamine synthases from Hyperthermus butylicus and Pyrobaculum aerophilum. FEBS Lett 583:3519-24 (2009) PMID:19822146
